# methylnaltrexone
Type: synthetic organic, approved drug

Targets:
- δ receptor [OPRD1] (antagonist; pKi 6.1; human; PMID 19282177)
- κ receptor [OPRK1] (antagonist; pKi 8.2; human; PMID 19282177)
- μ receptor [OPRM1] (antagonist; pKi 8.7; human; PMID 19282177)